Network: HSV1 SgG1 to CXCR signaling
KEGG network element N01249, Homo sapiens
Type: Pathogen

Definition:
SgG1 -> CXCL12

Steps:
1) SgG1 (gG) activates CXCL12.

Perturbants:
  K23382 (SgG1)  gG; Simplexvirus envelope glycoprotein G

Genes:
  CXCL12; C-X-C motif chemokine ligand 12 (GeneID 6387)

Network maps:
  Cytokine-cytokine receptor interaction (viruses) (nt06150)

Pathways:
  Viral protein interaction with cytokine and cytokine receptor (hsa04061)

Diseases:
  Herpes simplex virus infection (H00365)

References:
  Viejo-Borbolla A et al. Enhancement of chemokine function as an immunomodulatory strategy employed by human herpesviruses. PLoS Pathog 8:e1002497 (2012) doi:10.1371/journal.ppat.1002497
